Caption: RST inhibits the first step of cholesterol/isoprenoid biosynthesis by blocking 3-hydroxy-3-methyl-glutaryl-coenzyme A (HMG-CoA) reductase, thus reducing the formation of mevalonate from HMG-CoA. The production of 20 carbon isoprenoid geranylgeranyl-pyrophosphate (-PP) branches off from the cholesterol biosynthetic pathway at farnesyl-PP by the activity of geranylgeranyl-PP synthase. Geranylgeranyl-PP is utilized by geranylgeranyl transferases (GGTs): Rab GGT (RGGT) and GGT 1. RGGT geranylgeranylates proteins of the Rab family, whereas GGT 1 is responsible for perhaps all other protein geranylgeranylation. GGTI-286 is a selective inhibitor of GGT 1, and (S)-(−)-PA inhibits both GGT 1 and RGGT. In the present study, RST induced resistance to OGD in cultured rat cortical neurons that was reversed by coapplication of mevalonate and GGPP, but not by cholesterol. Furthermore, PA, but not GGTI-286, exerted neuronal preconditioning similar to RST. Therefore, decreased RGGT activity due to geranylgeranyl-PP depletion appears to be important in the mechanism of RST-induced neuroprotection against OGD.
Paper: Rosuvastatin induces delayed preconditioning against oxygen-glucose deprivation in cultured cortical neurons. Ferenc Domoki, et al. Am J Physiol Cell Physiol. 2009 Jan;296(1):C97-C105. PMC2636993, F9
Pathway figure: RST inhibits the first step of cholesterol/isoprenoid biosynthesis by blocking 3-hydroxy-3-methyl-glutaryl-coenzyme A (HMG-CoA) reductase, thus reducing the formation of mevalonate from HMG-CoA
